AIDA: innate immunity interactions
Curated in InnateDB. Organism: Homo sapiens.

- AIDA interacts with POLR2F (transcriptional regulation; AIDA dna). chromatin immunoprecipitation assay, lymphocyte, Burkitt lymphoma cell line, PMID 23994473